EC 1.1.1.143: sequoyitol dehydrogenase

Reaction catalysed:
- 1D-5-O-methyl-myo-inositol + NAD(+) = 2D-5-O-methyl-2,3,5/4,6-pentahydroxycyclohexanone + NADH + H(+)
Class: Oxidoreductases (EC 1.-.-.-) > Acting on the CH-OH group of donors (EC 1.1.-.-) > With NAD(+) or NADP(+) as acceptor (EC 1.1.1.-)
Rhea reactions: 1D-5-O-methyl-myo-inositol + NAD(+) = 2D-5-O-methyl-2,3,5/4,6-pentahydroxycyclohexanone + NADH + H(+) (RHEA:11300)
